Reaction catalysed:
- Preferential cleavage in neurotensin: 10-Pro-|-Tyr-11
Cofactors recorded on its proteins: Zn(2+) (7)

Swiss-Prot proteins (7 in 7 organisms):
- Bos taurus (Bovine): NLN (A2VDQ5)
- Homo sapiens (Human): NLN (Q9BYT8)
- Mus musculus (Mouse): Nln (Q91YP2)
- Oryctolagus cuniculus (Rabbit): NLN (P42675)
- Pongo abelii (Sumatran orangutan) (Pongo pygmaeus abelii): NLN (Q5R9V6)
- Rattus norvegicus (Rat): Nln (P42676)
- Sus scrofa (Pig): NLN (Q02038)

This is EC 3.4.24.16, neurolysin.
Other names: neurotensin endopeptidase
Class: Hydrolases (EC 3.-.-.-) > Acting on peptide bonds (peptidases) (EC 3.4.-.-) > Metalloendopeptidases (EC 3.4.24.-)
Comments:
- No absolute requirement for a prolyl bond; the enzyme acts on some peptides, such as dynorphin 1-8, that do not contain proline, and does not act on some others that do.
- Belongs to peptidase family M3.
